Ch25h: innate immunity interactions
Curated in InnateDB. Organism: Mus musculus.

Atf3 interacts with Ch25h (physical association; Ch25h dna). chromatin immunoprecipitation assay, bone marrow macrophage, femur, PMID 22473958